1-aminobenzotriazole
Rattus norvegicus, Comparative Toxicogenomics Database, MeSH C033020

1-aminobenzotriazole results in increased expression of protein:
- Cyp1a1, Cyp1a2 (PMID 10640292)

Interactions in context:
- [1-aminobenzotriazole co-treated with Oxygen] results in increased activity of CYP1A1 protein (PMID 10640292)
- 1-aminobenzotriazole inhibits the reaction [Oxygen results in increased activity of CYP1A1 protein] (PMID 10640292)
- [1-aminobenzotriazole co-treated with Oxygen] results in increased activity of CYP1A2 protein (PMID 10640292)
- [Oxygen co-treated with 1-aminobenzotriazole] results in increased expression of CYP1A2 protein (PMID 10640292)

Effects on cell and tissue processes:
- 1-aminobenzotriazole affects the reaction [Amodiaquine results in increased cell death], in Hepatocytes, Cells (PMID 19059302)
- 1-aminobenzotriazole inhibits the reaction [amitraz results in decreased cellular metabolic process], in Embryo, Mammalian, Hippocampus, Neurons, Cells, Cultured (PMID 31029719)
- 1-aminobenzotriazole inhibits the reaction [U 40481 results in decreased cellular metabolic process], in Embryo, Mammalian, Hippocampus, Neurons, Cells, Cultured (PMID 31029719)
- 1-aminobenzotriazole promotes the reaction [4-fluoromethamphetamine results in decreased cellular metabolic process], in Hepatocytes, Cells, Cultured (PMID 34655687)
- 1-aminobenzotriazole promotes the reaction [Emodin results in decreased cellular metabolic process], in Hepatocytes, Cells, Cultured (PMID 34492313)
- 1-aminobenzotriazole inhibits the reaction [amitraz results in increased cysteine-type endopeptidase activity], in Embryo, Mammalian, Hippocampus, Neurons, Cells, Cultured (PMID 31029719)
- 1-aminobenzotriazole inhibits the reaction [U 40481 results in increased cysteine-type endopeptidase activity], in Embryo, Mammalian, Hippocampus, Neurons, Cells, Cultured (PMID 31029719)
- [Acetylcysteine co-treated with 1-aminobenzotriazole] inhibits the reaction [amitraz results in increased cysteine-type endopeptidase activity], in Embryo, Mammalian, Hippocampus, Neurons, Cells, Cultured (PMID 31029719)
- [Acetylcysteine co-treated with 1-aminobenzotriazole] inhibits the reaction [U 40481 results in increased cysteine-type endopeptidase activity], in Embryo, Mammalian, Hippocampus, Neurons, Cells, Cultured (PMID 31029719)
- 1-aminobenzotriazole inhibits the reaction [amitraz results in increased hydrogen peroxide biosynthetic process], in Embryo, Mammalian, Hippocampus, Neurons, Cells, Cultured (PMID 31029719)
- 1-aminobenzotriazole inhibits the reaction [U 40481 results in increased hydrogen peroxide biosynthetic process], in Embryo, Mammalian, Hippocampus, Neurons, Cells, Cultured (PMID 31029719)
- KEAP1 protein affects the reaction [1-aminobenzotriazole inhibits the reaction [amitraz results in increased hydrogen peroxide biosynthetic process]], in Embryo, Mammalian, Hippocampus, Neurons, Cells, Cultured (PMID 31029719)
- KEAP1 protein affects the reaction [1-aminobenzotriazole inhibits the reaction [U 40481 results in increased hydrogen peroxide biosynthetic process]], in Embryo, Mammalian, Hippocampus, Neurons, Cells, Cultured (PMID 31029719)
- 1-aminobenzotriazole inhibits the reaction [[amitraz results in increased lipid catabolic process] which results in increased abundance of Malondialdehyde], in Embryo, Mammalian, Hippocampus, Neurons, Cells, Cultured (PMID 31029719)
- 1-aminobenzotriazole inhibits the reaction [[U 40481 results in increased lipid catabolic process] which results in increased abundance of Malondialdehyde], in Embryo, Mammalian, Hippocampus, Neurons, Cells, Cultured (PMID 31029719)
- 1-aminobenzotriazole inhibits the reaction [amitraz results in increased protein oxidation], in Embryo, Mammalian, Hippocampus, Neurons, Cells, Cultured (PMID 31029719)
- 1-aminobenzotriazole inhibits the reaction [U 40481 results in increased protein oxidation], in Embryo, Mammalian, Hippocampus, Neurons, Cells, Cultured (PMID 31029719)
- 1-aminobenzotriazole inhibits the reaction [Amodiaquine results in decreased regulation of mitochondrial membrane potential], in Hepatocytes, Cells (PMID 19059302)
- 1-aminobenzotriazole inhibits the reaction [Loratadine affects regulation of phospholipid biosynthetic process], in Hepatocytes (PMID 26763403)
- 1-aminobenzotriazole inhibits the reaction [Arachidonic Acid results in increased vasoconstriction], in Kidney, Blood Vessels (PMID 12021577)
